Organism: Mycoplasmoides genitalium (strain ATCC 33530 / DSM 19775 / NCTC 10195 / G37) (Mycoplasma genitalium)

Member: Glucose-6-phosphate isomerase, gene pgi (MG111), UniProt P47357, EC 5.3.1.9
  alpha-D-glucose 6-phosphate = beta-D-fructose 6-phosphate [RHEA:11816]
  Location: Cytoplasm
  Evidence for the pathway: by sequence model
Member: Triosephosphate isomerase, gene tpiA (MG431), UniProt P47670, EC 5.3.1.1
  D-glyceraldehyde 3-phosphate = dihydroxyacetone phosphate [RHEA:18585]
  Location: Cytoplasm
  Evidence for the pathway: by sequence model

Pathway: gluconeogenesis (carbohydrate biosynthesis) in Mycoplasmoides genitalium (strain ATCC 33530 / DSM 19775 / NCTC 10195 / G37) (Mycoplasma genitalium).
